# The 6 TMS (2 TMS x 3) DUF1206 (DUF1206) Family (TC 9.B.140)

Transporter Classification Database family. Class 9: Incompletely Characterized Transport Systems; subclass 9.B: Putative transport proteins. 2 transport systems.

9.B.140.1.1  Protein of unknown function
Example: DUF1206 Family member of Streptomyces coelicolor [Bacteria]
Protein: Q9K4J8 - Putative integral membrane protein - Streptomyces coelicolor (strain ATCC BAA-471 / A3(2) / M145) - 6 TMS

9.B.140.1.2  Protein of unknown function
Example: DUF1206 Family member of Pseudomonas fluorescens [Bacteria]
Protein: Q3KCP1 - Putative membrane protein - Pseudomonas fluorescens (strain Pf0-1) - 6 TMS